Mir124a-3 (MGI:MGI:3618704)
Organism: Mus musculus
Type: Gene Ontology causal activity model

Annotated activities:
- Mir124a-3 has mRNA binding [direct assay: PMID 19536157]
- Mir124a-3 acts causally upstream of or within positive regulation of neurogenesis [direct assay, mutant phenotype: PMID 17403776]
- Mir124a-3 acts causally upstream of or within regulation of gene expression (input Ctdsp1; input Ccna2; input Rest; input Cdkn1b; input Neurod1; input Neurog2) [direct assay: PMID 17403776]
- Mir124a-3 acts causally upstream of or within miRNA-mediated post-transcriptional gene silencing [direct assay: PMID 17403776]
- Mir124a-3 acts causally upstream of or within positive regulation of neuron differentiation [sequence orthology: PMID 17403776]
- Mir124a-3 acts causally upstream of or within positive regulation of neuron projection development [direct assay: PMID 17403776]
- Mir124a-3 acts causally upstream of or within central nervous system development [mutant phenotype: PMID 17403776]
- Mir124a-3 acts causally upstream of or within positive regulation of exit from mitosis [direct assay: PMID 17403776]
Other statements:
- Mir124a-3 (part of RISC complex) [direct assay: PMID 19536157]